Defense against bacterial infection enabled by cd44a Drer
Organism: Danio rerio
Type: Gene Ontology causal activity model
Gene products: cd44a

Activities:
1. activity of cd44a [mutant phenotype: PMID 36042265]
   is causally upstream of or within defense response to bacterium [mutant phenotype: PMID 36042265]